CEACAM5: pathway-derived functional interactions
Reactome functional interaction network. Organism: Homo sapiens.

CEACAM5 is acted on by [catalysis] GPLD1.
CEACAM5 is acted on by [expression control] BCL3, BCLAF1, EP300, MEF2A, MEF2C, NFKB1, SIN3A, SP1, USF1, USF2.